GPR37 (G protein-coupled receptor 37 (endothelin receptor type B-like))
Signalling relations curated in SPIKE. Organism: Homo sapiens.

- Member of: Rhodopsin-beta (family)
- Upstream: PRKN inhibits (-) GPR37 by ubiquitination [Imai 2004, PMID 15194120]
- Upstream: PRKN activates (+) GPR37. Extracted automatically from Kegg XML filespath:hsa05020